Relations of Homo sapiens IGHG2 in Comparative Toxicogenomics Database, through Pathway Commons
Gene-to-gene relations here were derived automatically, often by joining two papers through a shared chemical. They need not mean that one gene acts on the other.

IGHG2 has its state changed by CYP17A1 [PMID 15288375, 26342215]; CYP1A1 [PMID 15288375, 26342215].